Subunit: BPIFA1
Organism: Homo sapiens

Complexes listed under this subunit:
- BPIFA1 x2 [PDB; PDB:5i7k, PDB:5i7j, PDB:4kgo, PDB:5i7l, PDB:4kgh]